superpathway of gibberellin biosynthesis (part 4 of 4)

Organisms with evidence: Arabidopsis thaliana
Source: PlantCyc 17.0

Reaction steps (part 4 of 4):
23. gibberellin A20 + 2-oxoglutarate + dioxygen => gibberellin A1 + succinate + CO2 (EC 1.14.11.15; RXN1F-170)
   enzyme: gibberellin20 3-oxidase [Arabidopsis thaliana], encoded by GA3ox2 (AT1G80340); evidence: PMID 9836749. Note: The Arabidopsis thaliana GA4H gene was isolated through sequence similarity with another Arabidopsis gibberellin 3-oxidase (GA3ox1). The gene was heterologously expressed in E. coli. The recombinant protein was said by the authors to catalyze the conversion of both GA9 and GA20, although the data was not shown.
   enzyme: gibberellin 3-oxidase [Triticum aestivum], encoded by GA3ox2-1; evidence: PMID 16160850. Note: The Triticum aestivum (wheat) G3ox2 gene encodes for a gibberellin (GA) 3-oxidase (TaGA3ox2). Cell lysates of E.coli expressing GA3ox2 could catalyze the 3β-hydroxylation of a broad range of GAs including a) GAs with a C19 skeleton (GA9 and GA20), b) GAs with a C20 skeleton (GA15 and GA44), and c) 2,3-unsaturated GAs (GA5 and 2,3-didehydroGA9). TaGA3ox2 showed no activity in the presence of the C20 GAs GA12, GA53, GA24, GA19 and GA25. Interestingly, although TaGA3ox2 functions mainly as a 3β-hydroxylase, it was shown to also possess 2β-hydroxylase, 2,3-desaturase, 2,3-epoxidase and even 13-hydroxylase activities. Indeed, GA9, GA20, GA5, GA15 and 2,3-dehydroGA9 were converted to a variety of substrates (see enzymatic reactions below for detail). The enzyme was purified and shown to have Km and Vmax values of 1.00 μM and 20.3 nmol.min^-1.ml^-1 (GA9) and 2.02 μM and 16.6 nmol.min^-1.ml^-1 (GA20). Note: Two more isoforms of TaGA2ox2-1 have been described which all share the same catalytic activity. They are encoded by the following genes: G-9061 and G-9062.
   enzyme: gibberellin 3-oxidase [Spinacia oleracea], encoded by GA3ox1; evidence: PMID 12481092. Note: The Spinacia oleracea GA3ox1 gene was expressed in E.coli and shown to encode for a gibberellin (GA) 3-oxidase (SoGA3OX1). Cell lysates of E.coli expressing GA3ox1 could catalyze the 3β-hydroxylation of GA9 and GA20. Those two GAs were shown to be hydroxylated respectively into GA4 and GA1.
   enzyme: gibberellin 3-oxidase [Arabidopsis thaliana], encoded by GA3ox1 (AT1G15550); evidence: PMID 2236013, 9625708. Note: The GA4 gene was isolated from floral apices of the ga1-2 mutant of Arabidopsis thaliana L. Heynh. This gene was shown to encode a gibberellin 3β-hydroxylase (GA3OX). The recombinant GA 3β-oxidase was expressed in E. coli, the bacterial cell lysates of which was used to assess the conversion efficiency of the protein towards a number of radiolabeled gibberellins (GAs). Of the various GAs tested GA9 was the preferred substrate, which is consistent with the predominance of non-13-hydroxylated GAs in Arabidopsis. GA3OX was also shown to efficiently convert GA20 and to a lesser extent GA15, GA24 and GA44. Interestingly, the closed lactone form of GA15 was hydroxylated almost as efficiently as GA20 (see reaction gibberellin A15 (closed lactone form) + dioxygen + 2-oxoglutarate => gibberellin A37 (closed lactone form) + succinate + CO2), while the open lactone was a poor substrate. In general, C19-GAs are much better substrates for GA3OX than C19-GAs.
   enzyme: gibberellin 3-oxidase [Phaseolus coccineus], encoded by GA3ox1; evidence: PMID 15894806. Note: The Phaseolus coccineus GA3ox1 gene was expressed in E.coli and shown to encode for a gibberellin (GA) 3-oxidase (PcGA3OX1). Cell lysates of E.coli expressing GA3ox1 could catalyze the 3-oxidation of GA20 and GA9 to GA1 and GA4, respectively. GA29 and GA8 were not detected indicating that the recombinant protein does not possess any 2β-hydroxylase activity against GA20 to GA1. Study of the mRNA localization of this gene during embryo development showed it is specifically found in the suspensor during the early cotyledonary stage, and in the inner layer of the integument at the cotyledonary stage.
   enzyme: gibberellin 3-oxidase [Arabidopsis thaliana], encoded by AT1G80330; evidence: PMID 16181493. Note: The Arabidopsis thaliana GA3ox4 gene was expressed in E.coli and shown to encode for a gibberellin (GA) 3-oxidase (AtGA3OX4). Cell lysates of E.coli expressing GA3ox4 could catalyze the 3β-hydroxylation of GA20 to GA1. The enzyme was purified and shown to have a Km and Vmax values of 0.82 μM and 52,500 pkat.mg^-1 (GA20). Triton X-100 was shown to be inhibitory (that effect disappears upon dilution). The protein is amenable to concentration and can be frozen at -70 ºC without loss of activity.
   enzyme: GA20 3β-dioxygenase [Oryza sativa], encoded by GA3ox1; evidence: PMID 11438692, 18173378. Note: GA3ox1 is a multifunctional protein involved in gibberellin metabolism in rice. It can act as a gibberellin 3β-hydroxylase (for example, by catalyzing the conversion of gibberellin A5 to gibberellin A3)), as a 2,3-desaturase (by catalzying the transformation of gibberellin A20 to gibberellin A5), and as a gibberellin 2β-hydroxylase by catalyzing the conversion of gibberellin A1 to gibberellin A8 in vitro. It is a member of the 2-oxoglutarate-dependent dioxygenase family of proteins. GA3ox1 transcript levels are highest in unopened flowers.
24. gibberellin A19 + 2-oxoglutarate + dioxygen => H+ + gibberellin A17 + succinate + CO2 (EC 1.14.11; RXN1F-101)
   enzyme: gibberellin 20-oxidase [Cucurbita maxima], encoded by GA20ox; evidence: PMID 8078921, 7765793. Note: The gibberellin 20-oxidase encoded by the Cucurbita maxima GA20OX gene (isolated from a cDNA library of developing cotyledons) was expressed in E. coli. The bacterial cell lysate containing the recombinant GA 20-oxidase efficiently converts GA12 into GA15, GA24, and GA25, as well as GA53 into GA44, GA19 and GA17. The conversion of GA12 and GA53 led to a poor production of GA9 and GA20, respectively. This enzyme was purified to homogeneity and shown to require Fe2+, 2-oxoglutarate, and to have an absolute requirement for ascorbate, known to be involved in the reduction of FeOIII. Pumpkin GA 20-oxidase belongs to a class of plant dioxygenases.
   follows step 21
25. H+ + gibberellin44 (open lactone form) + 2-oxoglutarate + dioxygen => gibberellin A38 + succinate + CO2 + H2O (EC 1.14.20; RXN-6524)
   enzyme: GA38 3β-hydroxylase [Triticum aestivum], encoded by GA3ox2-1; evidence: PMID 16160850. Note: The Triticum aestivum (wheat) G3ox2 gene encodes for a gibberellin (GA) 3-oxidase (TaGA3ox2). Cell lysates of E.coli expressing GA3ox2 could catalyze the 3β-hydroxylation of a broad range of GAs including a) GAs with a C19 skeleton (GA9 and GA20), b) GAs with a C20 skeleton (GA15 and GA44), and c) 2,3-unsaturated GAs (GA5 and 2,3-didehydroGA9). TaGA3ox2 showed no activity in the presence of the C20 GAs GA12, GA53, GA24, GA19 and GA25. Interestingly, although TaGA3ox2 functions mainly as a 3β-hydroxylase, it was shown to also possess 2β-hydroxylase, 2,3-desaturase, 2,3-epoxidase and even 13-hydroxylase activities. Indeed, GA9, GA20, GA5, GA15 and 2,3-dehydroGA9 were converted to a variety of substrates (see enzymatic reactions below for detail). The enzyme was purified and shown to have Km and Vmax values of 1.00 μM and 20.3 nmol.min^-1.ml^-1 (GA9) and 2.02 μM and 16.6 nmol.min^-1.ml^-1 (GA20). Note: Two more isoforms of TaGA2ox2-1 have been described which all share the same catalytic activity. They are encoded by the following genes: G-9061 and G-9062.
   enzyme: gibberellin 3-oxidase [Arabidopsis thaliana], encoded by GA3ox1 (AT1G15550); evidence: PMID 2236013, 9625708. Note: The GA4 gene was isolated from floral apices of the ga1-2 mutant of Arabidopsis thaliana L. Heynh. This gene was shown to encode a gibberellin 3β-hydroxylase (GA3OX). The recombinant GA 3β-oxidase was expressed in E. coli, the bacterial cell lysates of which was used to assess the conversion efficiency of the protein towards a number of radiolabeled gibberellins (GAs). Of the various GAs tested GA9 was the preferred substrate, which is consistent with the predominance of non-13-hydroxylated GAs in Arabidopsis. GA3OX was also shown to efficiently convert GA20 and to a lesser extent GA15, GA24 and GA44. Interestingly, the closed lactone form of GA15 was hydroxylated almost as efficiently as GA20 (see reaction gibberellin A15 (closed lactone form) + dioxygen + 2-oxoglutarate => gibberellin A37 (closed lactone form) + succinate + CO2), while the open lactone was a poor substrate. In general, C19-GAs are much better substrates for GA3OX than C19-GAs.
   enzyme: GA38 3β-hydroxylase [Oryza sativa], encoded by GA3ox1; evidence: PMID 11438692, 18173378. Note: GA3ox1 is a multifunctional protein involved in gibberellin metabolism in rice. It can act as a gibberellin 3β-hydroxylase (for example, by catalyzing the conversion of gibberellin A5 to gibberellin A3)), as a 2,3-desaturase (by catalzying the transformation of gibberellin A20 to gibberellin A5), and as a gibberellin 2β-hydroxylase by catalyzing the conversion of gibberellin A1 to gibberellin A8 in vitro. It is a member of the 2-oxoglutarate-dependent dioxygenase family of proteins. GA3ox1 transcript levels are highest in unopened flowers.
   follows step 20
[gibberellin biosynthesis II (early C-3 hydroxylation)]
26. gibberellin A12 + 2-oxoglutarate + dioxygen => gibberellin A14 + succinate + CO2 (EC 1.14.11; RXN-6544)
   enzyme: gibberellin 3-oxidase [Cucurbita maxima], encoded by GA3ox1; evidence: PMID 9286114. Note: The gibberellin 2β,3β-hydroxylase (GA 2,3-OX) was first partially purified from the endosperm of Curcubita maxima. It was first demonstrated to allow the 3 -hydroxylation of GA15 into GA37, and was characterized as a 2-oxoglutarate-dependent GA 3 -hydroxylase, the activity of which was enhanced by the addition of ascorbate, Fe2+, DTT and catalase. Later, the gene encoding this protein was isolated from the endosperm of the same plant. This gene was expressed in E. coli. The recombinant gibberellin 3β-hydroxylase (GA3OX) present in the bacterial cell lysate was shown to have the 3β-hydroxylase activity previously reported with the native protein, but to also catalyze 2β-hydroxylations of GAs. Accordingly, the enzyme was renamed gibberellin 2 3 -hydroxylase. The bacterial cell lysate containing GA 2 3 -OX was used to assess the conversion efficiency of the protein towards a number of radiolabeled gibberellins (GAs). Of the various GAs tested GA15, GA24, GA25 and GA17 were found to be the best substrates for 3β-hydroxylation (GA12-aldehyde, GA12, GA9 and GA20 were also hydroxylated albeit less efficiently). Moreover, GA25, GA13, GA28 and GA4 (poorly) were 2β-hydroxylated. This demonstrates that Curcubita maxima gibberellin 2 3 -hydroxylase has a very broad susbtrate specificity. The recombinant enzyme, however, prefers substrates containing C20-alcohol, aldehyde or carboxylic acid groups, such as GA15, GA24, GA25, respectively. It catalyzes, at lower efficiency, the hydroxylation at position 2β of those GA precursors containing a C20-carboxylic acid group (GA25, GA13 and GA17). All other substrates, including C19 GAs, were only hydroxylated at the 3β position.
27. gibberellin A14 + dioxygen + 2-oxoglutarate => gibberellin A37 + CO2 + succinate (EC 1.14.11; RXN-7589)
   enzyme: gibberellin 20-oxidase [Cucurbita maxima], encoded by GA20ox2; evidence: PMID 16126862. Note: The gibberellin 20-oxidase encoded by the Cucurbita maxima GA20OX2 gene (isolated from a cDNA library derived from root tips treated with the gibberellin biosynthesis inhibitor LAB150978) was expressed in E. coli The bacterial cell lysate containing the recombinant multifunctional GA 20-oxidase efficiently catalyzed the successive steps of conversion of GA12 to GA9 via GA24, as well as GA14 to GA4, and GA53 to GA20 via GA44.
   enzyme: gibberellin 20-oxidase [Arabidopsis thaliana], encoded by GA20ox1 (AT4G25420); evidence: PMID 7630935, 2236013. Note: The isoform GA20OX1 of Arabidopsis thaliana gibberellin 20-oxidase (GA 20-oxidase) was expressed in E. coli. The bacterial cell lysate containing the recombinant GA 20-oxidase could convert GA12 mostly into GA15 and GA9 although GA24, as well as trace amounts of GA25. Additionally, GA20X1 was able to use GA53 as substrate albeit with lesser efficiency. Nonetheless when GA53 was used as substrate, only GA44 was detected as a product of the reaction. This is in contrast to the activity of Pisum sativum gibberellin 20-oxidase, which could convert GA53 into several gibberellins of the early 13-hydroxylation branch of the gibberellin biosynthesis pathway. At the time of this review, this enzyme has not been further characterized.
28. gibberellin A15 (open lactone form) + 2-oxoglutarate + dioxygen => gibberellin A37 + succinate + CO2 (EC 1.14.11; RXN-6522)
   enzyme: gibberellin 3-oxidase [Cucurbita maxima], encoded by GA3ox1; activated by L-ascorbate; evidence: PMID 9286114. Note: The gibberellin 2β,3β-hydroxylase (GA 2,3-OX) was first partially purified from the endosperm of Curcubita maxima. It was first demonstrated to allow the 3 -hydroxylation of GA15 into GA37, and was characterized as a 2-oxoglutarate-dependent GA 3 -hydroxylase, the activity of which was enhanced by the addition of ascorbate, Fe2+, DTT and catalase. Later, the gene encoding this protein was isolated from the endosperm of the same plant. This gene was expressed in E. coli. The recombinant gibberellin 3β-hydroxylase (GA3OX) present in the bacterial cell lysate was shown to have the 3β-hydroxylase activity previously reported with the native protein, but to also catalyze 2β-hydroxylations of GAs. Accordingly, the enzyme was renamed gibberellin 2 3 -hydroxylase. The bacterial cell lysate containing GA 2 3 -OX was used to assess the conversion efficiency of the protein towards a number of radiolabeled gibberellins (GAs). Of the various GAs tested GA15, GA24, GA25 and GA17 were found to be the best substrates for 3β-hydroxylation (GA12-aldehyde, GA12, GA9 and GA20 were also hydroxylated albeit less efficiently). Moreover, GA25, GA13, GA28 and GA4 (poorly) were 2β-hydroxylated. This demonstrates that Curcubita maxima gibberellin 2 3 -hydroxylase has a very broad susbtrate specificity. The recombinant enzyme, however, prefers substrates containing C20-alcohol, aldehyde or carboxylic acid groups, such as GA15, GA24, GA25, respectively. It catalyzes, at lower efficiency, the hydroxylation at position 2β of those GA precursors containing a C20-carboxylic acid group (GA25, GA13 and GA17). All other substrates, including C19 GAs, were only hydroxylated at the 3β position.
   enzyme: gibberellin 3-oxidase [Arabidopsis thaliana], encoded by GA3ox1 (AT1G15550); evidence: PMID 2236013, 9625708. Note: The GA4 gene was isolated from floral apices of the ga1-2 mutant of Arabidopsis thaliana L. Heynh. This gene was shown to encode a gibberellin 3β-hydroxylase (GA3OX). The recombinant GA 3β-oxidase was expressed in E. coli, the bacterial cell lysates of which was used to assess the conversion efficiency of the protein towards a number of radiolabeled gibberellins (GAs). Of the various GAs tested GA9 was the preferred substrate, which is consistent with the predominance of non-13-hydroxylated GAs in Arabidopsis. GA3OX was also shown to efficiently convert GA20 and to a lesser extent GA15, GA24 and GA44. Interestingly, the closed lactone form of GA15 was hydroxylated almost as efficiently as GA20 (see reaction gibberellin A15 (closed lactone form) + dioxygen + 2-oxoglutarate => gibberellin A37 (closed lactone form) + succinate + CO2), while the open lactone was a poor substrate. In general, C19-GAs are much better substrates for GA3OX than C19-GAs.
29. gibberellin A37 + 2-oxoglutarate + dioxygen => gibberellin A36 + succinate + CO2 + H2O (EC 1.14.20; RXN-7590)
   enzyme: gibberellin 20-oxidase [Cucurbita maxima], encoded by GA20ox2; evidence: PMID 16126862. Note: The gibberellin 20-oxidase encoded by the Cucurbita maxima GA20OX2 gene (isolated from a cDNA library derived from root tips treated with the gibberellin biosynthesis inhibitor LAB150978) was expressed in E. coli The bacterial cell lysate containing the recombinant multifunctional GA 20-oxidase efficiently catalyzed the successive steps of conversion of GA12 to GA9 via GA24, as well as GA14 to GA4, and GA53 to GA20 via GA44.
   follows step 27
30. gibberellin A36 + dioxygen + 2-oxoglutarate + NADP+ => gibberellin A4 + succinate + 2 CO2 + NADPH (EC 1.14.11; RXN-7591)
   enzyme: gibberellin 20-oxidase [Cucurbita maxima], encoded by GA20ox2; evidence: PMID 16126862. Note: The gibberellin 20-oxidase encoded by the Cucurbita maxima GA20OX2 gene (isolated from a cDNA library derived from root tips treated with the gibberellin biosynthesis inhibitor LAB150978) was expressed in E. coli The bacterial cell lysate containing the recombinant multifunctional GA 20-oxidase efficiently catalyzed the successive steps of conversion of GA12 to GA9 via GA24, as well as GA14 to GA4, and GA53 to GA20 via GA44.
   enzyme: gibberellin 20-oxidase [Arabidopsis thaliana], encoded by GA20ox1 (AT4G25420); evidence: PMID 7630935, 2236013. Note: The isoform GA20OX1 of Arabidopsis thaliana gibberellin 20-oxidase (GA 20-oxidase) was expressed in E. coli. The bacterial cell lysate containing the recombinant GA 20-oxidase could convert GA12 mostly into GA15 and GA9 although GA24, as well as trace amounts of GA25. Additionally, GA20X1 was able to use GA53 as substrate albeit with lesser efficiency. Nonetheless when GA53 was used as substrate, only GA44 was detected as a product of the reaction. This is in contrast to the activity of Pisum sativum gibberellin 20-oxidase, which could convert GA53 into several gibberellins of the early 13-hydroxylation branch of the gibberellin biosynthesis pathway. At the time of this review, this enzyme has not been further characterized.

Genes (40): GA3, KO1, KAO2, Zm00001d045563, KAO1, Seita.9G351400, Zm00001eb167120, Pavir.9KG170400, Pavir.3KG444700, CPS1, Cyc2, Seita.9G262400, Zm00001d032961, Pavir.1KG339400, Pavir.9NG385700, CPS, cpps2, CPS/KS, Seita.2G144900, Seita.1G203600, KS1, Seita.7G233500, TPS1, Seita.7G233600, Pavir.7NG404900, Pavir.7KG337500, KSB, GA3ox2-1, GA3ox1, GA20ox2, GA20ox1, GA20ox3, GA20ox1D, GA20ox, GA3ox3, GA3ox2, CYP714B1, CYP714B2, SD1, AT1G80330
